Organism: Antonospora locustae (Microsporidian parasite) (Nosema locustae)

Sub-pathway: dUMP from dCTP (dUTP route)
Step 2 of 2: Deoxyuridine 5'-triphosphate nucleotidohydrolase, gene DUT1, UniProt Q6E4Q0, EC 3.6.1.23
  dUTP + H2O => dUMP + diphosphate + H(+) [RHEA:10248]
  Cofactors: Mg(2+)
  Function: Involved in nucleotide metabolism via production of dUMP, the immediate precursor of thymidine nucleotides, and decreases the intracellular concentration of dUTP so that uracil cannot be incorporated into DNA.

Pathway: dUMP biosynthesis (pyrimidine metabolism) in Antonospora locustae (Microsporidian parasite) (Nosema locustae).
